# aldehyde oxidase
KEGG ortholog K00157
Symbol: AOX
EC: 1.2.3.1

Reactions catalysed
Pyridoxal + Oxygen + H2O <=> 4-Pyridoxate + Hydrogen peroxide (R01709)
Retinal + Oxygen + H2O <=> Retinoate + Hydrogen peroxide (R02125)
2,5-Dihydroxybenzoate + Hydrogen peroxide <=> Gentisate aldehyde + Oxygen + H2O (R02657)
Methylmalonate + Hydrogen peroxide <=> (S)-Methylmalonate semialdehyde + Oxygen + H2O (R03871)
1-Methylnicotinamide + Oxygen + H2O <=> N1-Methyl-4-pyridone-5-carboxamide + Hydrogen peroxide + H+ (R04085)
5-Hydroxyindoleacetaldehyde + Oxygen + H2O <=> 5-Hydroxyindoleacetate + Hydrogen peroxide (R04904)
Citalopram aldehyde + H2O + Oxygen <=> Citalopram propionic acid + Hydrogen peroxide (R08349)
9-cis-Retinal + Oxygen + H2O <=> 9-cis-Retinoic acid + Hydrogen peroxide (R08384)
1-Methylnicotinamide + Oxygen + H2O <=> N1-Methyl-2-pyridone-5-carboxamide + Hydrogen peroxide + H+ (R08408)

Pathways
Valine, leucine and isoleucine degradation (map00280)
Tyrosine metabolism (map00350)
Tryptophan metabolism (map00380)
Vitamin B6 metabolism (map00750)
Nicotinate and nicotinamide metabolism (map00760)
Retinol metabolism (map00830)
Drug metabolism - cytochrome P450 (map00982)
Metabolic pathways (map01100)
Microbial metabolism in diverse environments (map01120)
JAK-STAT signaling pathway (map04630)

Functional classification
Enzymes > 1. Oxidoreductases > 1.2  Acting on the aldehyde or oxo group of donors > 1.2.3  With oxygen as acceptor > 1.2.3.1  aldehyde oxidase

Genes in model organisms
Homo sapiens (human): AOX1
Mus musculus (house mouse): Aox1, Aox2, Aox3, Aox4
Caenorhabditis elegans (nematode): gad-3
Rattus norvegicus (rat): Aox2, Aox4, Aox3, Aox1
Danio rerio (zebrafish): aox6, aox5

Cross-references
GO: 0004031

References
Huang DY et al. Molecular cloning of retinal oxidase/aldehyde oxidase cDNAs from rabbit and mouse livers and functional expression of recombinant mouse retinal oxidase cDNA in Escherichia coli. Arch Biochem Biophys 364:264-72 (1999) doi:10.1006/abbi.1999.1129
Garattini E et al. The mammalian aldehyde oxidase gene family. Hum Genomics 4:119-30 (2009) doi:10.1186/1479-7364-4-2-119
Schmeisser K et al. Role of sirtuins in lifespan regulation is linked to methylation of nicotinamide. Nat Chem Biol 9:693-700 (2013) doi:10.1038/nchembio.1352
